1,2-oleoylphosphatidylcholine
Rattus norvegicus, Comparative Toxicogenomics Database, MeSH C017251

Interactions in context:
- [1,2-dilauroylphosphatidylcholine co-treated with 1,2-oleoylphosphatidylcholine co-treated with Phosphatidylserines co-treated with Sodium Cholate] results in increased activity of CYP3A2 protein (PMID 1627548)

Effects on cell and tissue processes:
- [[Selenium deficiency co-treated with T-2 Toxin] affects phospholipid metabolic process] which results in increased abundance of 1,2-oleoylphosphatidylcholine, in Heart (PMID 38796086)
